mRNA-Fragments (cpd28513) in ModelSEED biochemistry

Synonyms: an mRNA fragment

MetaCyc mRNA-Fragments

Formed in:
- mRNAs <=> mRNA-Fragments (rxn17826, EC 3.1.26.10)
- H2O + RNASE-E-MRNA-PROCESSING-SUBSTRATE <=> RNASE-E-PROCESSING-PRODUCT-MRNA + mRNA-Fragments (rxn40631, EC 3.1.26.12)
- H2O + RNASE-E-DEGRADATION-SUBSTRATE-MRNA <=> 2 mRNA-Fragments (rxn42620)
- H2O + mRNAs <=> 2 mRNA-Fragments (rxn43040, EC 3.1.26.-, 3.1.27.6)
- H2O + YHAV-DEGRADATION-SUBSTRATE-MRNA <=> 2 mRNA-Fragments (rxn45248)
- 2 H2O + RNASE-III-MRNA-PROCESSING-SUBSTRATE <=> RNASE-III-PROCESSING-PRODUCT-MRNA + 2 mRNA-Fragments (rxn45417, EC 3.1.26.3)
- H2O + RNASE-G-DEGRADATION-SUBSTRATE-MRNA <=> 2 mRNA-Fragments (rxn46319)
- H2O + mRNAs <=> mRNA-Fragments (rxn48283, EC 3.1.26.10)